DCD: innate immunity interactions
Curated in InnateDB. Organism: Homo sapiens.

DCD interacts with SPINK5 (physical association). protein array, PMID 22588119